Gabbr1 (MGI:MGI:1860139)
GO-CAM causal activity model. Organism: Mus musculus.

Annotated activities:
- Gabbr1 acts causally upstream of or within adenylate cyclase-inhibiting G protein-coupled receptor signaling pathway [sequence orthology: GO_REF:0000008]
- Gabbr1 acts causally upstream of or within gamma-aminobutyric acid signaling pathway [direct assay: PMID 20400944]
- Gabbr1 has protein binding; input Kctd12 [physical interaction: PMID 20400944]
- Gabbr1 has protein binding; input Atf4 [physical interaction: PMID 15013631]
Other statements:
- Gabbr1 (located in cytoplasm) [direct assay: PMID 15013631]
- Gabbr1 (located in membrane (part of brain)) [direct assay: PMID 20400944]
- Gabbr1 (located in postsynaptic membrane (part of hippocampus CA1; part of CNS neuron (sensu Vertebrata))) [direct assay: PMID 20400944]
- Gabbr1 (located in presynaptic membrane (part of CNS neuron (sensu Vertebrata); part of hippocampus CA1)) [direct assay: PMID 20400944]
- Gabbr1 (part of G protein-coupled receptor dimeric complex (part of brain)) [direct assay: PMID 20400944]